# Tumoral calcinosis
Organism: Homo sapiens
Source: DisGeNet, disease

Members (40):
1. AHSG, ALPL, BGLAP, C6, CASP3, CCL2, COL18A1, COL1A1, CTC1, DMD, EPO, FCGR1A, FGF23, GALNT3, IL18, IL1B, ITGB1, ITGB2, JAK2, KL, LCN2, LSP1, LY86, MMP2, MMP9, NOTCH1, PDGFB, PDGFRB, POMC, PTPN6, PYCARD, RIPK3, SLC20A2, SLC22A6, SPN, SPP1, TGFB1, TIMP1, TIMP2, XPR1